11,12-EET (cpd10467) in ModelSEED biochemistry

formula C20H31O3, charge -1, mass 319.0; SMILES CCCCC/C=C\CC1OC1C/C=C\C/C=C\CCCC(=O)[O-]; InChIKey DXOYQVHGIODESM-KROJNAHFSA-M

Synonyms: (+/-)11,12-EET; (5Z,8Z)-10-{3-[(2Z)-oct-2-en-1-yl]oxiran-2-yl}deca-5,8-dienoate; (5Z,8Z,14Z)-11,12-Epoxyeicosa-5,8,14-trienoic acid; (5Z,8Z,14Z)-11,12-Epoxyicosa-5,8,14-trienoic acid; (5Z,8Z,14Z)-11,12-epoxyeicosatrienoate; (5Z,8Z,14Z)-11,12-epoxyicosatrienoate; 11,12-epoxy-(5Z,8Z,14Z)-eicosatrienoate; 11,12-epoxy-(5Z,8Z,14Z)-icosatrienoate

KEGG C14770; MetaCyc CPD-20538; ChEBI 76625

Formed in:
- NADPH + O2 + H+ + Arachidonate => H2O + NADP + 11,12-EET (rxn04856, EC 1.14.14.1)
- O2 + Arachidonate + Reduced flavin <=> H2O + H+ + 11,12-EET + Flavin (rxn43844)
- O2 + Arachidonate + reduced [NADPH--hemoprotein reductase] <=> H2O + H+ + 11,12-EET + oxidized [NADPH--hemoprotein reductase] (rxn53159)
Consumed in:
- H2O + 11,12-EET <=> 11,12-DHET (rxn04912, EC 3.3.2.10)
- ATP + CoA + 11,12-EET <=> PPi + AMP + 11,12-epoxy-(5Z,8Z,14Z)-eicosatrienoyl-CoA (rxn53238)
- O2 + 11,12-EET + reduced [NADPH--hemoprotein reductase] <=> H2O + H+ + 20-hydroxy-11,12-epoxy-(5Z,8Z,14Z)-eicosatrienoate + oxidized [NADPH--hemoprotein reductase] (rxn53531)